A drug

Properties
* Formula: C22H24N2O7S
* Exact mass: 460.1304
* Mol weight: 460.50

Efficacy
* Anti-inflammatory, Phosphodiesterase IV inhibitor

Diseases
* Psoriatic arthritis
* Psoriasis
* Plaque psoriasis
* Behçet’s disease

Targets
* PDE4

Pathways of the targets
* Purine metabolism (hsa00230)
* cAMP signaling pathway (hsa04024)

Name of this drug: Apremilast (JAN/USAN)
KEGG drug D08860
Also called: Otezla (TN)

Classification
* Anatomical Therapeutic Chemical (ATC) classification > L ANTINEOPLASTIC AND IMMUNOMODULATING AGENTS > L04 IMMUNOSUPPRESSANTS > L04A IMMUNOSUPPRESSANTS > L04AA Selective immunosuppressants > L04AA32 Apremilast
* USP drug classification > Dermatological Agents > Dermatological Agents, Other > Psoriasis Agents > Apremilast
* Therapeutic category of drugs in Japan > 3  Agents affecting metabolism > 39  Other agents affecting metabolism > 399  Miscellaneous > 3999  Others
* Target-based classification of drugs > Enzymes > Hydrolases (EC3) > Phosphodiesterases > PDE4
* New drug approvals in the USA [br08319.html] > New molecular entities and new therapeutic biological products
* New drug approvals in Europe [br08329.html] > European public assessment reports (EPAR) authorised medicine
* New drug approvals in Japan [br08318.html] > Drugs with new active ingredients
* New drug approvals in the USA, Europe and Japan [br08328.html] > Approval dates by FDA, EMA and PMDA

Comment
* Treatment of chronic inflammatory conditions including psoriasis, asthma and cutaneous lupus erythematosus
* Therapeutic category: 3999
* ATC code: L04AA32
* Product: D08860<JP/US>

Cross-references
* CAS: 608141-41-9
* PubChem: 96025543
* ChEBI: 78540
* PDB-CCD: A9L[PDBj]
* LigandBox: D08860
